ZKSCAN1: pathway-derived functional interactions
Reactome functional interaction network. Organism: Homo sapiens.

- ZKSCAN1 is acted on by [expression control] ELF1, SP2.